Category: scavenger receptor cysteine rich
Organism: Homo sapiens
Source: OmniPath, functional category of intercellular communication
Parent category: cell adhesion

Members (1):
- CD6